Reaction: hydrogen sulfide (MNXM1366460) + sulfite (MNXM726339) = 2 elemental sulfur (MNXM2820) + 3 H2O (WATER)
Not balanced or not checked.

The same reaction in each source database:
- ModelSEED: 3 H2O + 2 Elemental-Sulfur = 4 H+ + Sulfite + H2S

Names: R164-RXN.c

Source identifiers: ModelSEED rxn20671
MetaNetX MNXR175683
